Pathway figure: KEGG simulated signaling pathway analysis
Paper: Molecular mechanism of oroxyli semen against triple-negative breast cancer verified by bioinformatics and in vitro experiments. Lulu Chen, et al. Medicine (Baltimore). 2023 Sep 15;102(37):e34835. PMC10508518, F5
Candidate Homo sapiens genes, from OCR of the figure and alias matching: CASP9, CBL, MAK, APC, AN, 100187907, HEY, XK, POLK, LAT, MAL, OMD, BID
